MNXR155469: reaction in the MetaNetX namespace

Reaction: Iminoglycine (MNXM1093231) = glycine (MNXM29)
Not balanced or not checked.

The same reaction in each source database:
- BiGG DAAO: Iminoglycine = Glycine
